Transcriptome analysis confers a complex disease resistance network in wild rice Oryza meyeriana against Xanthomonas oryzae pv. oryzae
Transcriptome analysis confers a complex disease resistance network in wild rice Oryza meyeriana against Xanthomonas oryzae pv. oryzae. Xiao-Jie Cheng, et al. Sci Rep. 2016;6:38215. PMC5131272, F4

. Differentially expressed genes (DEGs) involved in the phenylpropanoid metabolic pathway in response to Xoo infection.
